Biotin--protein ligase (HLCS, UniProt P50747)

Organism: Homo sapiens
EC: 6.3.4.-; 6.3.4.9; 6.3.4.10; 6.3.4.11; 6.3.4.15

Function
Post-translational modification of specific protein by attachment of biotin. Acts on various carboxylases such as acetyl-CoA-carboxylase, pyruvate carboxylase, propionyl CoA carboxylase, and 3-methylcrotonyl CoA carboxylase.

Reactions catalysed
Adenosine triphosphate + Biotin => Biotinyl-5'-AMP + Pyrophosphate
Biotinyl-5'-AMP => Biotin-Carboxyl Carrying Protein